# HSAN1

Organism: Homo sapiens
Source: PhosphoSitePlus disease-associated sites

Proteins with other changes (1):
- SPTLC2 (serine palmitoyltransferase long chain base subunit 2): S384-p mutation of site; PMID 25567748
